ABI3 regulon
Arabidopsis thaliana, ATRM (Arabidopsis Transcriptional Regulatory Map)

Regulator gene: AT3G24650, AP2/B3-like transcriptional factor family protein

Activated targets (21):
- SOM (AT1G03790), Zinc finger C-x8-C-x5-C-x3-H type family protein: PMID 21467583
- CRC (AT1G69180), Plant-specific transcription factor YABBY family protein: PMID 11737778, 15695463
- ABI5 (AT2G36270), Basic-leucine zipper (bZIP) transcription factor family protein: PMID 19622176, 12857845, 12410810, 18441225
- GEA6 (AT2G40170), Stress induced protein: PMID 14676287, 12000684, 10937696, 17461784
- RGL2 (AT3G03450), RGA-like 2: PMID 16916886
- MUTE (AT3G06120), basic helix-loop-helix (bHLH) DNA-binding superfamily protein: PMID 10652132
- PP2CA (AT3G11410), protein phosphatase 2CA: PMID 16339800
- AOX1A (AT3G22370), alternative oxidase 1A: PMID 19482916
- ABI3 (AT3G24650), AP2/B3-like transcriptional factor family protein: PMID 16731585
- FUS3 (AT3G26790), AP2/B3-like transcriptional factor family protein: PMID 16731585
- EM1 (AT3G51810), Stress induced protein: PMID 8631935, 14676287, 12000684, 19622176, 11457920, 10948227
- OEP16-2 (AT4G16160), Mitochondrial import inner membrane translocase subunit Tim17/Tim22/Tim23 family protein: PMID 16709189
- T24A18.90 (AT4G27140), seed storage albumin 1: PMID 10527428
- AT2S3 (AT4G27160), seed storage albumin 3: PMID 14597573, 18476867
- TFL1 (AT5G03840), PEBP (phosphatidylethanolamine-binding protein) family protein: PMID 17693531
- LTI78 (AT5G52310), low-temperature-responsive protein 78 (LTI78) / desiccation-responsive protein 29A (RD29A): PMID 11169177
- HSFA9 (AT5G54070), heat shock transcription factor A9: PMID 18315542, 17220197, 19541597
- WRKY2 (AT5G56270), WRKY DNA-binding protein 2: PMID 19622176
- SDH2-3 (AT5G65165), succinate dehydrogenase 2-3: PMID 19261733
- AT5G66400, Dehydrin family protein: PMID 11169177
- ABA1 (AT5G67030), zeaxanthin epoxidase (ZEP) (ABA1): PMID 17693531

Repressed targets (3):
- ABF2 (AT1G45249), abscisic acid responsive elements-binding factor 2: PMID 12857845
- ABF4 (AT3G19290), ABRE binding factor 4: PMID 12857845
- ABF3 (AT4G34000), abscisic acid responsive elements-binding factor 3: PMID 12857845
